Pathway figure: The effects of INS-gene mutations on the major steps of insulin biosynthesis
Paper: INS-gene mutations: From genetics and beta cell biology to clinical disease. Ming Liu, et al. Mol Aspects Med. ;42:3-18. PMC4404187, F1
Possible Homo sapiens genes, matched automatically to the figure's text: PKD2, TNFAIP3, INS, EVA1C, FCGRT

Caption: The effects of INS-gene mutations on the major steps of insulin biosynthesis. INS-gene mutations have been identified in the untranslated regions of INS gene and the coding sequence encoding all functional domains of preproinsulin molecule, including signal peptide (SP, pink), insulin B-chain (blue), C-peptide (black), insulin A-chain (red), and the proteolytic cleavage sites of signal peptidase (SPase) as well as prohormone convertases (PC1/3 and PC2, green). The mutations affect all major steps of insulin biosynthesis. Twelve recessive mutations in the untranslated regions result in more than 80% decrease of insulin production due to either INS gene deletion or truncation, or failure of insulin translation initiation, or instability of insulin mRNA. SP mutations in the n-region (R6C/H) or h-region (L13R) cause defective translocation of preproinsulin into the ER. The mutation at SP cleavage site (A24D) impairs SP cleavage. The largest group of INS-gene mutations are the mutations that affect proinsulin folding in the endoplasmic reticulum (ER), impairing formation of three evolutionarily conserved native disulfide bonds, B7-A7, B19-A20, and A6-A11. H34D affects sorting efficiency of proinsulin into regulated secretory pathway. The non-cysteine mutations at the PC2 cleavage site (R89H/P/L) impairs processing of proinsulin. The mutations in the B-chain (F48S and F49L) and A-chain (V92L) affect insulin binding to the insulin receptor. All mutations that cause Mutant INS-gene-induced Diabetes of Youth (MIDY) are underlined.
